Pathway: pyridoxal 5'-phosphate salvage
Organism: Rhodopseudomonas palustris (strain BisA53)

Class: Cofactor metabolism

Sub-pathway: pyridoxal 5'-phosphate from pyridoxamine 5'-phosphate
Step 1 of 1: Pyridoxine/pyridoxamine 5'-phosphate oxidase, gene pdxH (RPE_4594), UniProt Q07HS0, EC 1.4.3.5
  pyridoxamine 5'-phosphate + O2 + H2O = pyridoxal 5'-phosphate + H2O2 + NH4(+) [RHEA:15817]
  pyridoxine 5'-phosphate + O2 = pyridoxal 5'-phosphate + H2O2 [RHEA:15149]
  Cofactors: FMN
  Evidence for the pathway: by sequence model

Sub-pathway: pyridoxal 5'-phosphate from pyridoxine 5'-phosphate
Step 1 of 1: Pyridoxine/pyridoxamine 5'-phosphate oxidase, gene pdxH (RPE_4594), UniProt Q07HS0, EC 1.4.3.5
  pyridoxamine 5'-phosphate + O2 + H2O = pyridoxal 5'-phosphate + H2O2 + NH4(+) [RHEA:15817]
  pyridoxine 5'-phosphate + O2 = pyridoxal 5'-phosphate + H2O2 [RHEA:15149]
  Cofactors: FMN
  Function: Catalyzes the oxidation of either pyridoxine 5'-phosphate (PNP) or pyridoxamine 5'-phosphate (PMP) into pyridoxal 5'-phosphate (PLP).
  Evidence for the pathway: by sequence model
